Centriolar satellite;Plasma membrane
Organism: Homo sapiens
Source: HPA subcellular, additional location

Members (5):
- LYST, PXK, TLN1, TRAPPC14, WDR13